Mitochondriocentric signal-transducer-effector pathway to nonischemic cardiomyocyte necrosis
ZINC AND THE PROOXIDANT HEART FAILURE PHENOTYPE. Nephertiti Efeovbokhan, et al. J Cardiovasc Pharmacol. ;64(4):393-400. PMC4189835, F3

A mitochondriocentric signal-transducer-effector pathway to nonischemic cardiomyocyte necrosis. Aldosterone/salt treatment (ALDOST) and associated elevations in plasma PTH promote cytosolic free [Ca2+]i and mitochondrial [Ca2+]m overloading and ensuing oxidative stress. Together with lost membrane potential and ATP synthesis, a pathologic opening of the subsarcolemmal (SSM) mitochondrial permeability transition pore (mPTP) follows leading to degeneration of these organelles and cardiomyocyte necrosis with leakage of troponins. Adapted from Rutledge MR, et al. Cardiovasc Drugs Ther. 2013;27:161–170.

Automatic matches of the figure's words to Homo sapiens gene names (unchecked): ICA1, PTH, PTRH2, TNNC1, TNNC2, TNNI1, TNNI2, TNNI3, TNNT1, TNNT2, TNNT3
